Zur regulon
Bifidobacterium dentium Bd1, RegPrecise 3

Biological process: Zinc homeostasis
Effector: Zinc ion, (Zn2+)
Regulator family: FUR
Regulator locus tag: BDP_0716
Regulog: Zur - Bifidobacteriaceae
Regulator type: Transcription factor
Regulation mode: repressor
Size: 10 genes in 4 operons
Method: comparative genomics reconstruction; positions are relative to the first gene's start codon

Regulated operons:
- czcD. Site: TATTGAGAAGCGATTTCAGTT at -128 (score 5.7). Genes: czcD (BDP_1557): Cobalt-zinc-cadmium resistance protein CzcD.
- znuA. Site: TGTTGAGAATCATTCTCATTT at -67 (score 6.1). Genes: znuA (BDP_0392): Zinc ABC transporter, periplasmic-binding protein ZnuA.
- znuC-znuB. Site: TATTGAGAATGGTTGTCAACA at -68 (score 6.4). Genes: znuC (BDP_0897): Zinc ABC transporter, ATP-binding protein ZnuC; znuB (BDP_0896): Zinc ABC transporter, inner membrane permease protein ZnuB.
- rpmB2-rpmG2-rpsN2-rpmJ2-BDP_1880-zinT. Site: TATTGATAATGATTATCATTA at -37 (score 6.1). Genes: rpmB2 (BDP_1883): LSU ribosomal protein L28p; rpmG2 (BDP_1882): LSU ribosomal protein L33p; rpsN2 (BDP_1881): SSU ribosomal protein S14p; rpmJ2 (BDP_1879): LSU ribosomal protein L36p; BDP_1880: hypothetical protein; zinT (BDP_1878): Candidate zinc-binding lipoprotein ZinT.
